Phytochemicals in targeting bacteria‐induced carcinogenic pathways
A Narrative Review on Unravelling Bacterial‐Mediated Carcinogenesis and Possible Alternative Treatment Strategies. Md Sohel, et al. Biomed Res Int. 2026;2026(NA). PMC13054683, F9

Role of phytochemicals in targeting bacteria‐induced carcinogenic pathways. Phytochemicals induce apoptosis through intrinsic and extrinsic pathways and mediate cell cycle arrest by modulating cell cycle regulatory protein. The vital pathways that phytochemicals target are PI3K/AKT and MAPK (ERK1/2). Several miRNA expressions followed by suppression of cell migration, invasion, and angiogenesis are also regulated by natural products to mitigate bacteria induced carcinogenesis

Possible Homo sapiens genes, matched automatically to the figure's text: CDK2, CCND1, MMP27, MMP2, MMP7, CDK1, MT-CO2, CDH1, SRC, CDC25C, TNF, CTNNB1, MTOR, STAT3, SMAD2, SMAD3, BAX, CDC42
